Alternatively Spliced Isoforms of Key Molecules in the cGAS-STING Signaling Pathway
The Alternatively Spliced Isoforms of Key Molecules in the cGAS-STING Signaling Pathway. Jiaqian Liang, et al. Front Immunol. 2021;12:771744. PMC8636596, F3

The immunological functions of STING/TBK1/IRF3 alternatively spliced isoforms in response to viral infection. tSTING-mini induces antiviral response after RNA virus infection by binding to tMDA5-tLGP2. Moreover, tSTING-mini strongly interacts with tIRF3 and promotes phosphorylation of tIRF3 without tTBK1. Except for tSTING-mini, the other spliced isoforms displayed in the figure negatively regulate IFN response by distinct mechanisms. E7-less hSTING isoforms promote the degradation of STING through the proteasome pathway. MRP also inhibits IFN response by disrupting the STING-TBK1 interaction. STING-β can block the interaction between STING and cGAMP or TBK1. TBK1s binds to RIG-I to block the interaction between RIG-I and MAVS upon Sendai virus infection. TBK1_tv1, TBK1_tv2 and TBK1_tv3 disrupt the formation of TBK1-IRF3 complexes by competitively binding to TBK1 and IRF3. In addition, TBK1_tv3 induces TBK1 and IRF3 degradation mediated by the ubiquitin-proteasome pathway and lysosome pathway, respectively. Moreover, IRF3a can form a heterodimer with IRF3, which may prevent the binding of IRF3 to the IFN-β promoter. IRF-3e maintains the ability to bind to DNA and compete with IRF3 for binding to the IFN-β promoter. IRF3-nirs3 competes with IRF3 to bind to the IFN-β promoter sequence. IRF3-CL inhibits the shuttling of IRF3 from the cytoplasm to the nucleus. mIRF-3a binds to the IFN-β promoter and consequently inhibits the transcription of the IFN-β gene. The mechanism for IRF-3c (3f) to reduce the transactivation of the IFN-β promoter remains unclear. Additionally, IRF-3b (3d) has no significant effect on IFN response.

Possible Homo sapiens genes, matched automatically to the figure's text: IRF3, MAVS, TBK1
Possible Mus musculus genes, matched automatically to the figure's text: Irf3, Mavs, Tbk1
